LexA regulon
Gemmata obscuriglobus UQM 2246, RegPrecise 3

Biological process: SOS response
Effector: DNA damage
Regulator family: LexA
Regulator locus tag: GobsU_010100039258
Regulog: LexA - Planctomycetes
Regulator type: Transcription factor
Regulation mode: repressor
Size: 1 genes in 1 operons
Method: comparative genomics reconstruction; positions are relative to the first gene's start codon

Regulated operons:
- lexA. Site: CGCGAAATGCTATCGCG at -134 (score 4). Genes: lexA (GobsU_010100039258): SOS-response repressor and protease LexA (EC 3.4.21.88).
